Pathway figure: Renoprotective Effects of Mangiferin: Pharmacological Advances and Future Perspectives
Paper: Renoprotective Effects of Mangiferin: Pharmacological Advances and Future Perspectives. Sumaya Akter, et al. Int J Environ Res Public Health. 2022 Feb;19(3):1864. PMC8834953, F4
Candidate Homo sapiens genes, from OCR of the figure and alias matching: NFKB1, IL6, TNF, IL18, CXCL8, IL1B, COL1A1, COL1A2, ACTA1, TGFB1, ULK1

Caption: This schematic representation shows that stress stimuli example for, cisplatin, DN, Ischemia, and sepsis mediates various pathological conditions including cytotoxicity, oxidative stress, inflammation, fibrosis, autophagy dysfunction, and mitochondrial dysfunction. These ultimately lead to kidney damage. Stress stimuli activate the NF-kB signaling pathway which triggers the release of inflammatory cytokines (TNF-α, IL-6, IL-18, IL-8, and IL-1β) and decreases the action of ULK-1 thus autophagy impairment causes. Further col-1, FN, α-SMA causes accumulation of extracellular matrix (ECM) resulting in fibrosis. Mangiferin protects the kidney by suppressing the cascades of inflammatory pathways, oxidative stress, fibrosis, cytotoxicity, mitochondrial dysfunction, and autophagy impairment. ROS, reactive oxygen species; TNF-α, tumor necrosis factor-α; IL-1β, interleukin-1β; FN, fibronectin; α-SMA, α-smooth muscle actin; Col I, collagen I; TGF-β1, transforming growth factor, ULK-51, unc-51-like kinase; DN, diabetic nephropathy; HN, hyperuricemic nephropathy; NF-kB, nuclear factor-kappa B.
